Caption: Simplified schematic diagram showing putative regulation of B. glabrata hemocyte H2O2 production stimulated by BSA-gal and PMA. Both pathways appear to involve the MAPKs ERK and p38, however their precise signaling pathways and exact role in regulating oxidative reactions are unknown as yet. It is possible that MAPKs and the other signaling kinases (e.g., PKC) may function in the direct phosphorylation and membrane translocation of cytosolic NADPH oxidase subunits, or, are acting through other pathway signaling components. Also, PI3 kinase and PLA2 appear to regulate downstream of BSA-gal only, but their specific function and position in this pathway is unknown. The regulation of B. glabrata hemocyte H2O2 production is expected to be more complex than depicted in this simplified diagram and include additional signaling molecules. Gray circled proteins indicate cytosolic and membrane-associated NADPH oxidase subunits. Solid-lined arrows indicate evidence supporting involvement of the signaling molecule in downstream events. Dash-lined arrows indicate that interactions may exist, but presently are unknown.
Paper: Regulation of hydrogen peroxide release in circulating hemocytes of the planorbid snail Biomphalaria glabrata. Judith E. Humphries, et al. Dev Comp Immunol. ;32(5):554-562. PMC2271030, F8
Pathway figure: Simplified schematic diagram showing putative regulation of B
